1-(1Z-octadecenyl)-2-(9Z-octadecenoyl)-sn-glycero-3-phosphoethanolamine (cpd40993) in ModelSEED biochemistry

formula C41H80NO7P, charge 0; SMILES CCCCCCCC/C=C\CCCCCCCC(=O)O[C@H](CO/C=C\CCCCCCCCCCCCCCCC)COP(=O)([O-])OCC[NH3+]; InChIKey XVYPOHCSLJZFED-QZEVRULJSA-N

Synonyms: 1-(1-enyl-stearoyl)-2-oleoyl-GPE; 2-azaniumylethyl (2R)-2-[(9Z)-octadec-9-enoyloxy]-3-[(1Z)-octadec-1-en-1-yloxy]propyl phosphate; GPE(P-18:0/18:1)

ChEBI 78340

Formed in:
- O2 + 2 H+ + 1-O-octadecyl-2-(9Z-octadecenoyl)-sn-glycero-3-phosphoethanolamine + 2 Fe(II)-[cytochrome b5] <=> 2 H2O + 1-(1Z-octadecenyl)-2-(9Z-octadecenoyl)-sn-glycero-3-phosphoethanolamine + 2 Fe(III)-[cytochrome b5] (rxn55162)
Consumed in:
- L-Serine + 1-(1Z-octadecenyl)-2-(9Z-octadecenoyl)-sn-glycero-3-phosphoethanolamine <=> Aminoethanol + 1-(1Z-octadecenyl)-2-(9Z-octadecenoyl)-sn-glycero-3-phospho-L-serine (rxn51411)
- 1,2-dihexadecanoyl-sn-glycero-3-phosphocholine + 1-(1Z-octadecenyl)-2-(9Z-octadecenoyl)-sn-glycero-3-phosphoethanolamine <=> H+ + 1-(1Z-octadecenoyl)-2-(9Z-octadecenoyl)-sn-glycero-3-phospho-N-hexadecanoyl-ethanolamine + 2-hexadecanoyl-sn-glycero-3-phosphocholine (rxn55494)